Pathway: tetrahydrofolate interconversion
Organism: Histophilus somni (strain 2336) (Haemophilus somnus)

Class: One-carbon metabolism

Member: Bifunctional protein FolD, gene folD (HSM_0859), UniProt B0USU2, EC 1.5.1.5, 3.5.4.9
  (6R)-5,10-methylene-5,6,7,8-tetrahydrofolate + NADP(+) = (6R)-5,10-methenyltetrahydrofolate + NADPH [RHEA:22812]
  (6R)-5,10-methenyltetrahydrofolate + H2O = (6R)-10-formyltetrahydrofolate + H(+) [RHEA:23700]
  Function: Catalyzes the oxidation of 5,10-methylenetetrahydrofolate to 5,10-methenyltetrahydrofolate and then the hydrolysis of 5,10-methenyltetrahydrofolate to 10-formyltetrahydrofolate.
  Evidence for the pathway: by sequence model
Member: Serine hydroxymethyltransferase, gene glyA (HSM_0382), UniProt B0UWS8, EC 2.1.2.1
  (6R)-5,10-methylene-5,6,7,8-tetrahydrofolate + glycine + H2O = (6S)-5,6,7,8-tetrahydrofolate + L-serine [RHEA:15481]
  Cofactors: pyridoxal 5'-phosphate
  Location: Cytoplasm
  Function: Catalyzes the reversible interconversion of serine and glycine with tetrahydrofolate (THF) serving as the one-carbon carrier. This reaction serves as the major source of one-carbon groups required for the biosynthesis of purines, thymidylate, methionine, and other important biomolecules. Also exhibits THF-independent aldolase activity toward beta-hydroxyamino acids, producing glycine and aldehydes, via a retro-aldol mechanism.
  Evidence for the pathway: by sequence model
